MNXR105634: Y+LAT2 Utilized transport

Reaction: L-alanine (MNXM1105732) [side 1] + L-leucine (MNXM1106761) [side 2] + Na(+) (MNXM27) [side 1] = L-alanine (MNXM1105732) [side 2] + L-leucine (MNXM1106761) [side 1] + Na(+) (MNXM27) [side 2]
Mass and charge balanced. Transport between compartments.

The same reaction in each source database:
- BiGG r1695 (Y+LAT2 Utilized transport): L-Alanine [cytosol] + Sodium [cytosol] + L-Leucine [extracellular] = L-Leucine [cytosol] + L-Alanine [extracellular] + Sodium [extracellular]
- VMH r1695: Sodium [extracellular] + L-alanine [extracellular] + L-leucine [cytosol] => Sodium [cytosol] + L-alanine [cytosol] + L-leucine [extracellular]
